Curated chemical-gene interactions, Comparative Toxicogenomics Database
Organism: Danio rerio

Effects on cell and tissue processes:
- [bisphenol A results in increased fatty acid derivative metabolic process] which results in decreased abundance of the compound, in Brain (PMID 29689525)
- [bisphenol A results in increased lipid biosynthetic process] which results in decreased abundance of the compound, in Liver (PMID 27014939)
- [Estradiol results in increased lipid biosynthetic process] which results in decreased abundance of the compound, in Liver (PMID 27014939)

Compound: palmidrol (MeSH C005958)
